Ligand: Drospirenone
Organism: Homo sapiens

Receptors in cell-cell communication lists:
1. AR (Androgen receptor): listed by MetaLinksDB; metabolite binding; score 817; metabolite inhibition
2. ESR1 (Estrogen receptor): listed by MetaLinksDB; metabolite activation; score 800
3. NR3C2 (Mineralocorticoid receptor): listed by MetaLinksDB; metabolite binding; score 861; metabolite inhibition
4. PGR (Progesterone receptor): listed by MetaLinksDB; metabolite binding; score 829; metabolite activation